3-(2-(pyrrolidinyl)methoxy)pyridine
Mus musculus, Comparative Toxicogenomics Database, MeSH C116733

Interactions in context:
- 3-(2-(pyrrolidinyl)methoxy)pyridine analog results in increased activity of [CHRNA4 protein binds to CHRNB2 protein] (PMID 16569710)
- Dihydro-beta-Erythroidine inhibits the reaction [3-(2-(pyrrolidinyl)methoxy)pyridine analog results in increased activity of [CHRNA4 protein binds to CHRNB2 protein]] (PMID 16569710)
